MNXR174939: oligopeptide-transporting ATPase

Reaction: H(+) (MNXM1) [side 1] + ADP (MNXM40333) [side 1] + scyptolin A (MNXM740522) [side 1] + phosphate (MNXM9) [side 1] = ATP (MNXM3) [side 1] + scyptolin A (MNXM740522) [side 2] + H2O (WATER) [side 1]
Mass and charge balanced. Transport between compartments.
Compounds:
- H(+) (MNXM1; mnx:PROTON), H, charge 1, SMILES [H+]
- ADP (MNXM40333; chebi:456216), C10H12N5O10P2, charge -3, SMILES NC1=NC=NC2=C1N=CN2[C@@H]1O[C@H](COP(=O)([O-])OP(=O)([O-])[O-])[C@@H](O)[C@H]1O
- scyptolin A (MNXM740522; metacycM:CPD-10407), C45H69ClN8O14, charge 0, SMILES CCCC(=O)N[C@@H](C)C(=O)N[C@H](C(=O)N[C@@H]1C(=O)N[C@@H](CC(C)C)C(=O)N[C@@H]2CCC(O)N(C2=O)[C@H]([C@H](C)O)C(=O)N(C)[C@@H](CC2=CC=C(O)C(Cl)=C2)C(=O)NC(C(C)C)C(=O)O[C@H]1C)[C@@H](C)O
- phosphate (MNXM9; chebi:43474), HO4P, charge -2, SMILES [H]OP(=O)([O-])[O-]
- ATP (MNXM3; chebi:30616), C10H12N5O13P3, charge -4, SMILES NC1=NC=NC2=C1N=CN2[C@@H]1O[C@H](COP(=O)([O-])OP(=O)([O-])OP(=O)([O-])[O-])[C@@H](O)[C@H]1O
- H2O (WATER; mnx:WATER), H2O, charge 0, SMILES [H]O[H]
EC numbers: 3.6.3.23 (Transferred entry: 7.4.2.6)

The same reaction in each source database:
- ModelSEED rxn18626 (oligopeptide-transporting ATPase; 3.6.3.23-RXN.ce.metaexp.CPD-10407_CPD-10407; ATP phosphohydrolase (oligopeptide-importing); oligopeptide permease): H2O [inside] + ATP [inside] + scyptolin A [outside] = ADP [inside] + Phosphate [inside] + H+ [inside] + scyptolin A [inside]
